MNXR177883: plastocyanin:ferredoxin oxidoreductase (light-dependent)

Reaction: hn + Oxidized-ferredoxins + a reduced plastocyanin = Reduced-ferredoxins + an oxidized plastocyanin
Not balanced or not checked.
Compounds:
- hn (MNXM162292; keggC:C00205)
- Oxidized-ferredoxins (MNXM588581; seedM:cpd27757), Fe2S2*8, charge 6, SMILES [*][*][Fe+3]1([*][*])S[Fe+3]([*][*])([*][*])S1
- a reduced plastocyanin (MNXM9034; metacycM:Plastocyanin-Reduced), Cu*8, charge 1, SMILES [*][*][Cu+]([*][*])([*][*])[*][*]
- Reduced-ferredoxins (MNXM681091; seedM:cpd28082), Fe2S2*8, charge 5, SMILES [*][*][Fe+2]1([*][*])S[Fe+3]([*][*])([*][*])S1
- an oxidized plastocyanin (MNXM8977; metacycM:Oxidized-Plastocyanins), Cu*8, charge 2, SMILES [*][*][Cu+2]([*][*])([*][*])[*][*]
EC numbers: 1.97.1.12 (photosystem I)

The same reaction in each source database:
- ModelSEED rxn26754 (plastocyanin:ferredoxin oxidoreductase (light-dependent); RXN490-3650.c; photosystem I): hn + Oxidized-ferredoxins + Plastocyanin-Reduced = Oxidized-Plastocyanins + Reduced-ferredoxins
- ModelSEED rxn26755 (plastocyanin:ferredoxin oxidoreductase (light-dependent); RXN490-3650.d; photosystem I): hn + Oxidized-ferredoxins + Plastocyanin-Reduced = Oxidized-Plastocyanins + Reduced-ferredoxins
